# ARHGAP4
Organism: Homo sapiens
Identifier: P98171
Protein name: Rho GTPase-activating protein 4

Regulation collected from pathway and interaction resources:
- Signalling regulators without a cited paper, each acts on ARHGAP4: MAP3K1 [PhosphoPoint]
- Binding partners, no direction known: ARHGAP4 [DIP, HINT, IntAct; PMID 26365803, 26702831]

Intercellular roles and location: intracellular, intracellular intercellular related